Pathway figure: Pathways explaining racial/ethnic disparities in incident all‐cause and Alzheimer's disease dementia among older US men and women
Paper: Pathways explaining racial/ethnic disparities in incident all‐cause and Alzheimer's disease dementia among older US men and women. May A. Beydoun, et al. Alzheimers Dement (N Y). 2022;8(1):e12275. PMC8924949, F3

Caption: Generalized structural equation model (GSEM) findings for non‐White versus NHW racial/ethnic contrast versus DEMENTIA, NHANES III (1988‐1994): Final eligible sample (N = 4592). ALCOHOL = alcohol consumption, z‐score; COGN = cognitive performance principal component variable (four measured variables); DIET/NUTR = diet and nutritional biomarkers z‐score variable (two dietary quality measures and four nutritional biomarkers); HEALTH = health‐related factors as mean of z‐scores for allostatic load, self‐rated health, co‐morbidity index, and body mass index; LIFESTYLE = lifestyle‐related factors composed of social support, physical activity, diet/nutritional biomarkers, smoking, and alcohol consumption using means of z‐scores for related measured variables; MA = Mexican American; N = number of participants; N' = number of observations; NHANES III = Third National Health and Nutrition Examination Survey; NHB = non‐Hispanic Black; NHW = non‐Hispanic White; PA = physical activity z‐score variable (three measured variables); RACE_ETHN = racial/ethnic contrast; SES = socio‐economic status mean of z‐scores composed of poverty income ratio and education (years); SMOKING = smoking z‐score variable (two measured variables); SS = social support z‐score variable (five measured variables); TE = total effect; see Methods section for more details. Notes: Plain arrows are statistically significant associations (P < 0.05) within the hypothesized pathway; dashed arrows are statistically significant associations (P < 0.05) outside the hypothesized pathway; red arrows indicate positive (+) associations; blue arrows indicate inverse (−) associations
